Kinetic measurements of one enzymatic reaction
Humulus lupulus: enzyme, CHIL1 (A0A2U7XUH7). Source: Noncatalytic chalcone isomerase-fold proteins in Humulus lupulus are auxiliary components in prenylated flavonoid biosynthesis (PMID 29760092).
  forward direction; tissue glandular trichome

Reaction: Myristic acid + CHIL1 <-> Enzyme-ligand complex (SABIO-RK)